References for The Artificial ATP-driven Multidomain Copper Transporter (AAMCT) Family (TC 3.A.36)

Montalvillo Ortega, F., F. Hossain, V.V. Volobouev, G. Meloni, H. Torabifard, and F. Morcos. (2025). Generative Landscapes and Dynamics to Design Functional Multidomain Artificial Transmembrane Transporters. ACS Cent Sci 11: 1452-1466.